dimethylaminomicheliolide
Homo sapiens, Comparative Toxicogenomics Database, MeSH C577929

Dimethylaminomicheliolide results in decreased expression of mRNA:
- BCL2 (PMID 25658946)

Effects on cell and tissue processes:
- dimethylaminomicheliolide results in increased positive regulation of apoptotic process, in Cell Line, Tumor (PMID 25658946)
